Organism: Limosilactobacillus fermentum (strain NBRC 3956 / LMG 18251) (Lactobacillus fermentum)

Sub-pathway: chorismate from D-erythrose 4-phosphate and phosphoenolpyruvate
Step 5 of 7: Shikimate kinase, gene aroK (LAF_1104), UniProt B2GCQ8, EC 2.7.1.71
  shikimate + ATP = 3-phosphoshikimate + ADP + H(+) [RHEA:13121]
  Cofactors: Mg(2+)
  Location: Cytoplasm
  Function: Catalyzes the specific phosphorylation of the 3-hydroxyl group of shikimic acid using ATP as a cosubstrate.
  Evidence for the pathway: by sequence model
Step 6 of 7: 3-phosphoshikimate 1-carboxyvinyltransferase, gene aroA (LAF_1106), UniProt B2GCR0, EC 2.5.1.19
  3-phosphoshikimate + phosphoenolpyruvate => 5-O-(1-carboxyvinyl)-3-phosphoshikimate + phosphate [RHEA:21256]
  Location: Cytoplasm
  Evidence for the pathway: by sequence model
Step 7 of 7: Chorismate synthase, gene aroC (LAF_1108), UniProt B2GCR2, EC 4.2.3.5
  5-O-(1-carboxyvinyl)-3-phosphoshikimate = chorismate + phosphate [RHEA:21020]
  Cofactors: FMNH2
  Evidence for the pathway: by sequence model

Pathway: chorismate biosynthesis (metabolic intermediate biosynthesis) in Limosilactobacillus fermentum (strain NBRC 3956 / LMG 18251) (Lactobacillus fermentum).
